Reaction: ATP + GGLHRHGSIRNRKEEI <-> ADP + GGLHRHGpSIRNRKEEI (SABIO-RK)

Saccharomyces cerevisiae: protein kinase C (EC 2.7.11.13), PKC1 (P24583). Source: Protein kinase C in yeast. Characteristics of the Saccharomyces cerevisiae PKC1 gene product (PMID 8207004).
  - GGLHRHGSIRNRKEEI + ATP => GGLHRHGpSIRNRKEEI + ADP; cofactor Mg2+; recombinant; 30 °C; concentration(Mg2+) 0.01 M, Km(GGLHRHGSIRNRKEEI) 8.6e-07 M, concentration(ATP) 5e-05 M